Relations between molecules in a Homo sapiens pathway from INOH.
These relations were computed from reaction records, so a cited paper may support only one of the underlying steps. Where INOH names a whole class, such as kinases, every member is listed, tested or not.

MAPK10 changes the state of FOS, FOSB, FOSL1, FOSL2 [PMID 11094261]; JUN [PMID 7600582, 7992057, 9184210, 9305638, 9315636, 9407028 and 28 more].
MAPK8 changes the state of FOSB, FOSL1, FOSL2 [PMID 11094261]; FOS [PMID 9556577, 10903718, 11094261, 11739397, 15757900, 16197369 and 1 more]; JUN [PMID 1496019, 1922387, 7600582, 7652575, 7737130, 7744008 and 198 more].
MAPK9 changes the state of FOS, FOSB, FOSL1, FOSL2 [PMID 11094261]; JUN [PMID 1496019, 1922387, 7486667, 7600582, 7737130, 7744008 and 178 more].
MAPK10 controls phosphorylation of JUN [PMID 7600582, 7992057, 9184210, 9305638, 9315636, 9407028 and 28 more].
MAPK8 controls phosphorylation of JUN [PMID 1496019, 1922387, 7600582, 7652575, 7737130, 7744008 and 188 more].
MAPK9 controls phosphorylation of JUN [PMID 1496019, 1922387, 7486667, 7600582, 7737130, 7744008 and 178 more].
Found in complexes with one another: FOS, JUN [PMID 7816143, 8628277, 9334186, 9443941, 9510247, 9732876 and 8 more].
Found in complexes with one another: FOSB, JUN [PMID 11094261].
Found in complexes with one another: FOSL1, JUN [PMID 11094261].
Found in complexes with one another: FOSL2, JUN [PMID 11094261].

Genes (8): FOS, FOSB, FOSL1, FOSL2, JUN, MAPK10, MAPK8, MAPK9

Pathway: JNK cascade ( CD4 T cell receptor signaling )